Alanine, aspartate and glutamate metabolism in Escherichia coli
Subsystem of Kim2021 - Development of a Genome-Scale Metabolic Model and Phenome Analysis of the Probiotic Escherichia coli Strain Nissle 1917 (BioModels BIOMD0000001062), a genome-scale metabolic model of Escherichia coli. It holds 25 reactions and 32 genes.
The model assigns no subsystems; reactions are grouped by the KEGG pathway of their KEGG reaction, so a group may be only a fragment of its pathway.

- 1-Pyrroline-5-carboxylate + 2 H2O + NAD+ -> L-Glutamate + H+ + NADH in the cytosol. 1-pyrroline-5-carboxylate dehydrogenase (EC 1.5.1.12, 1.2.1.88), encoded by putA.
- 2-Oxoglutarate + L-Alanine <-> L-Glutamate + Pyruvate in the cytosol. L-alanine transaminase (EC 2.6.1.2), encoded by alaA or alaC.
- L-Aspartate + 2-Oxoglutarate <-> L-Glutamate + Oxaloacetate in the cytosol. Aspartate transaminase (EC 2.6.1.1), encoded by aspC or tyrB.
- L-Glutamate + H+ -> 4-Aminobutanoate + CO2 in the cytosol. Glutamate Decarboxylase (EC 4.1.1.15), encoded by gadA or gadB.
- 4-Aminobutanoate + 2-Oxoglutarate -> Succinic semialdehyde + L-Glutamate in the cytosol. 4-aminobutyrate transaminase (EC 2.6.1.19), encoded by gabT.
- L-Glutamate + H2O + NADP+ <-> 2-Oxoglutarate + H+ + NADPH + Ammonium in the cytosol. Glutamate dehydrogenase (NADP) (EC 1.4.1.13, 1.4.1.3, 1.4.1.4), encoded by gdhA or (gltD and gltB).
- 2-Oxoglutarate + L-Glutamine + H+ + NADPH -> 2 L-Glutamate + NADP+ in the cytosol. Glutamate synthase (NADPH) (EC 1.4.1.13), encoded by gltD and gltB.
- ATP + L-Glutamate + Ammonium -> ADP + L-Glutamine + H+ + Phosphate in the cytosol. Glutamine synthetase (EC 6.3.1.2), encoded by glnA.
- L-Glutamine + H2O -> L-Glutamate + Ammonium in the cytosol. Glutaminase (EC 6.3.5.2, 4.3.3.6, 6.3.5.5, 1.4.7.1, 6.3.5.4, 3.5.1.2, 6.3.4.2, 1.4.1.13, 3.5.1.38), encoded by glsA or glsB.
- L-Glutamine + H2O + 5-Phospho-alpha-D-ribose 1-diphosphate -> 5-Phospho-beta-D-ribosylamine + L-Glutamate + Diphosphate in the cytosol. Glutamine phosphoribosyldiphosphate amidotransferase (EC 2.4.2.14), encoded by purF.
- 2 ATP + L-Glutamine + H2O + Bicarbonate -> 2 ADP + Carbamoyl phosphate + L-Glutamate + 2 H+ + Phosphate in the cytosol. Carbamoyl-phosphate synthase (glutamine-hydrolysing) (EC 6.3.5.5), encoded by carA and carB.
- Carbamoyl phosphate + L-Aspartate -> N-Carbamoyl-L-aspartate + H+ + Phosphate in the cytosol. Aspartate carbamoyltransferase (EC 2.1.3.2), encoded by (pyrI and pyrB) or pyrB.
- L-Aspartate + ATP + L-Glutamine + H2O -> AMP + L-Asparagine + L-Glutamate + H+ + Diphosphate in the cytosol. Asparagine synthase (glutamine-hydrolysing) (EC 6.3.5.4), encoded by asnB.
- L-Asparagine + H2O -> L-Aspartate + Ammonium in the cytosol. L-asparaginase (EC 3.5.1.38, 3.5.5.4, 3.5.1.1), encoded by ansA or iaaA.
- L-Aspartate -> Fumarate + Ammonium in the cytosol. L-aspartase (EC 4.3.1.1), encoded by aspA.
- N(omega)-(L-Arginino)succinate <-> L-Arginine + Fumarate in the cytosol. Argininosuccinate lyase (EC 4.3.2.1), encoded by argH.
- N6-(1,2-Dicarboxyethyl)-AMP <-> AMP + Fumarate in the cytosol. Adenylsuccinate lyase (EC 4.3.2.2), encoded by purB.
- L-Citrulline + L-Aspartate + ATP -> N(omega)-(L-Arginino)succinate + AMP + H+ + Diphosphate in the cytosol. Argininosuccinate synthase (EC 6.3.4.5), encoded by argG.
- L-Aspartate + GTP + IMP -> N6-(1,2-Dicarboxyethyl)-AMP + GDP + 2 H+ + Phosphate in the cytosol. Adenylosuccinate synthase (EC 6.3.4.4), encoded by purA.
- L-Aspartate + ATP + Ammonium -> AMP + L-Asparagine + H+ + Diphosphate in the cytosol. Asparagine synthetase (EC 6.3.1.1, 6.3.5.4), encoded by asnA or asnB.
- H2O + NAD+ + Succinic semialdehyde -> 2 H+ + NADH + Succinate in the cytosol. Succinate-semialdehyde dehydrogenase (NAD) (EC 1.2.1.16, 1.2.1.24), encoded by sad.
- H2O + NADP+ + Succinic semialdehyde -> 2 H+ + NADPH + Succinate in the cytosol. Succinate-semialdehyde dehydrogenase (NADP) (EC 1.2.1.79, 1.2.1.16), encoded by sad or gabD.
- L-Asparagine + H2O -> L-Aspartate + Ammonium in the periplasm. L-asparaginase (EC 3.5.1.38, 3.5.5.4, 3.5.1.1), encoded by ansB.
- L-Glutamine + H2O -> L-Glutamate + Ammonium in the periplasm. Glutaminase (EC 6.3.5.2, 4.3.3.6, 6.3.5.5, 1.4.7.1, 6.3.5.4, 3.5.1.2, 6.3.4.2, 1.4.1.13, 3.5.1.38), encoded by ansB.
- 2-oxoglutaramate + H2O -> 2-Oxoglutarate + Ammonium in the cytosol. 2-Oxoglutaramate amidohydrolase Glutamate metabolism EC:3.5.1.3 (EC 3.5.1.111), encoded by ECOLIN_RS01735.